Pathway figure: Working model of how the spatial distribution of nuclear DNA damage and extracellular neurotrophic factor signaling coordinates AKT-mTORC1 activation
Paper: Topoisomerase 2β-dependent nuclear DNA damage shapes extracellular growth factor responses via dynamic AKT phosphorylation to control virus latency. Hui-Lan Hu, et al. Mol Cell. ;74(3):466-480.e4. PMC6499694, F7
Automatic matches of the figure's words to Homo sapiens gene names (unchecked): NGF, PDK1, PHLPP1, RHEB, ATM, TDP2, TOP2B

Caption: (A) Working model of how extracellular growth factor and TOP2β-mediated nuclear DNA damage signaling collaborate to sustain AKT-mTORC1 activation and maintain HSV-1 latency. NGF-dependent activation of TrKA leads to sustained AKT Thr308 phosphorylation. This step is critical for AKT to be phosphorylated on Ser473 by DNA-PK. DNA-PK is then activated from transient DSBs generated by TOP2βcc intermediates acted on by TDP2, which can occur at promoters of early-response host genes during normal neuronal activity (). The MRN complex is critical for the processing of TOP2βcc for both DNA repair () and activation of DNA-PK (our study). We speculate that AKT undergoes continuous nucleocytoplasmic shuttling. AKT is likely phosphorylated on Thr308 at the plasma membrane by PDK1. This step is critical for initiating AKT nuclear translocation and phosphorylation by DNA-PK on Ser473, but negatively regulated by PHLPP1, leading to its nuclear export and activation of cytoplasmic AKT-mTORC1 canonical pathway. Continuous AKT-mTORC1 signaling is crucial for the maintenance of HSV-1 latency. Thus, sustained activation of the AKT-mTORC1 signaling axis in neurons requires consolidating two independent signals generated from potentially different cellular compartments (nuclear and plasma membrane/cytoplasm). During latency, histones at HSV-1 lytic promoters remain in a repressed state. Neuronal stress stimuli that trigger DLK/JIP3-mediated activation of JNK contribute to a histone methyl/phospho switch (), and subsequent replacement by euchromatin-associated marks (not pictured).
